Pathway figure: Targeting Oxidative Stress and Endothelial Dysfunction Using Tanshinone IIA for the Treatment of Tissue Inflammation and Fibrosis
Paper: Targeting Oxidative Stress and Endothelial Dysfunction Using Tanshinone IIA for the Treatment of Tissue Inflammation and Fibrosis. Tsuo-Cheng Lu, et al. Oxid Med Cell Longev. 2022;2022:2811789. PMC9010204, F3
Possible Homo sapiens genes, matched automatically to the figure's text: SMAD4, SMAD2, SMAD3, NOX1, NOX4, TLR4, STAT3, MTOR
Possible Mus musculus genes, matched automatically to the figure's text: Smad4, Smad2, Smad3, Nox1, Nox4, Tlr4, Stat3, Mtor

Caption: Summarized mechanism of action of tanshinone IIA in the prevention of endothelial dysfunction. Arrows (→) indicate the route of signaling involved in endothelial dysfunction. Factors suppressed by TanIIA are linked with (─┤). Endothelial dysfunction is a combination of oxidative stress, inflammation, and fibrosis of vascular endothelium. Aside from the antioxidative activity, TanIIA inhibits inflammatory signaling like the TLR4-NF-κB axis and the MAPK pathway. TanIIA also blocks profibrotic components like TGF-βR1 and AT1R and the Wnt, Notch, and ET-1 signaling pathways.
